EC 4.3.2.9: gamma-glutamylcyclotransferase

Reaction catalysed:
- an alpha-(gamma-L-glutamyl)-L-amino acid = 5-oxo-L-proline + an L-alpha-amino acid
Other names: GGCT
Comments:
- The enzyme, found in animals and plants, acts on derivatives of L-glutamate, L-2-aminobutanoate, L-alanine and glycine.
- The enzyme acts as a cyclotransferase, cleaving the amide bond via transamidation using the alpha-amine of the L-glutamyl residue, releasing it as the cyclic 5-oxo-L-proline.
- Formerly EC 2.3.2.4.
Class: Lyases (EC 4.-.-.-) > Carbon-nitrogen lyases (EC 4.3.-.-) > Lyases acting on amides, amidines, etc (EC 4.3.2.-)
Rhea reactions: an alpha-(gamma-L-glutamyl)-L-amino acid = 5-oxo-L-proline + an L-alpha-amino acid (RHEA:20505)
Cofactors recorded on its proteins: Mn(2+) (2)
Pathways recorded on its proteins:
- Mycotoxin biosynthesis (4)
- Secondary metabolite biosynthesis (2)

Swiss-Prot proteins (11 in 10 organisms):
- Arabidopsis thaliana (Mouse-ear cress): GGCT2 (Q8GY54), GGCT2 (Q84MC1)
- Aspergillus fumigatus (strain ATCC MYA-4609 / CBS 101355 / FGSC A1100 / Af293) (Neosartorya fumigata): gliK (E9R9Y3)
- Aspergillus oryzae (strain ATCC 42149 / RIB 40) (Yellow koji mold): aclK (Q2UPC2)
- Bos taurus (Bovine): GGCT (Q32LE4)
- Claviceps purpurea (strain 20.1) (Ergot fungus) (Sphacelia segetum): tcpK (M1W855)
- Clonostachys rogersoniana: verK (A0A1U9YI11)
- Escovopsis weberi: etpK (A0A0M8N9Q3)
- Homo sapiens (Human): GGCT (O75223)
- Mus musculus (Mouse): Ggct (Q9D7X8)
- Scedosporium apiospermum (Pseudallescheria apiosperma): BoyK (A0A084GDU2)
